Gluconeogenesis in Saccharomyces cerevisiae (strain ATCC 204508 / S288c) (Baker's yeast)

Class: Carbohydrate biosynthesis

Member: Fructose-1,6-bisphosphatase, gene FBP1 (YLR377C), UniProt P09201, EC 3.1.3.11
  beta-D-fructose 1,6-bisphosphate + H2O = beta-D-fructose 6-phosphate + phosphate [RHEA:11064]
  Cofactors: Mg(2+)
  Regulation: Subject to complex allosteric regulation. The enzyme can assume an active R-state, or an inactive T-state. Intermediate conformations may exist. AMP acts as allosteric inhibitor. AMP binding affects the turnover of bound substrate and not the affinity for substrate (By similarity).
Member: Phosphoenolpyruvate carboxykinase (ATP), gene PCK1 (YKR097W), UniProt P10963, EC 4.1.1.49
  oxaloacetate + ATP = phosphoenolpyruvate + ADP + CO2 [RHEA:18617]
Member: Pyruvate carboxylase 1, gene PYC1 (YGL062W), UniProt P11154, EC 6.4.1.1
  hydrogencarbonate + pyruvate + ATP = oxaloacetate + ADP + phosphate + H(+) [RHEA:20844]
  Cofactors: biotin, Zn(2+)
  Location: Cytoplasm
Member: Pyruvate carboxylase 2, gene PYC2 (YBR218C), UniProt P32327, EC 6.4.1.1
  hydrogencarbonate + pyruvate + ATP = oxaloacetate + ADP + phosphate + H(+) [RHEA:20844]
  Cofactors: biotin, Zn(2+)
  Location: Cytoplasm
  Function: Pyruvate carboxylase catalyzes a 2-step reaction, involving the ATP-dependent carboxylation of the covalently attached biotin in the first step and the transfer of the carboxyl group to pyruvate in the second.
Member: Putative truncated L-serine dehydratase SDL1, gene SDL1 (YIL167W), UniProt P0CF22, EC 4.3.1.17
  L-serine = pyruvate + NH4(+) [RHEA:19169]
  Cofactors: pyridoxal 5'-phosphate
  Location: Cytoplasm
Member: Triosephosphate isomerase, gene TPI1 (YDR050C), UniProt P00942, EC 5.3.1.1
  D-glyceraldehyde 3-phosphate = dihydroxyacetone phosphate [RHEA:18585]
Member: Putative truncated L-serine dehydratase YIL168W, gene YIL168W, UniProt P0CF21, EC 4.3.1.17
  L-serine = pyruvate + NH4(+) [RHEA:19169]
  Cofactors: pyridoxal 5'-phosphate
  Location: Cytoplasm
